molybdopterin biosynthesis

Organism: Arabidopsis thaliana
Source: AraCyc PMN 17

Steps:
1. S-adenosyl-L-methionine + GTP + a reduced electron acceptor => (8S)-3',8-cyclo-7,8-dihydroguanosine 5'-triphosphate + L-methionine + 5'-deoxyadenosine + an oxidized electron acceptor + H+ (EC 4.1.99.22; RXN-8340)
   enzyme: molybderin biosynthesis protein, encoded by Cnx3 (AT1G01290); evidence: PMID 7890743, 8514782. Note: The cDNA encoding a protein involved in the early steps of molybdenum cofactor biosynthesis (Cnx3) has been isolated from Arabidopsis thaliana. The Cnx3, together with a second protein (Cnx2) was able to rescue E. coli mutants that have been unable to grow on nitrogen medium under anaerobic conditions because of lacking nitrate reductase activity [PMID 7890743]. It has been found that Cnx3 has strong sequence similarity to the E. coli gene moaC that is known to be involved in the early steps of the molybdenum cofactor biosynthesis in this bacterium [PMID 8514782]. Cnx3 is weakly expressed in all tissues, the strongest expression is observed in the roots of Arabidopsis. The N-terminal extension found in the enzyme supports a possible location of the enzyme in either chloroplasts or mitochondria.
   enzyme: molybderin biosynthesis protein, encoded by Cnx2 (AT2G31955); evidence: PMID 8514782, 7890743, 15180982. Note: The cDNA encoding a protein involved in the early steps of molybdenum cofactor biosynthesis (Cnx2) has been isolated from Arabidopsis thaliana. The Cnx2, together with a second protein (Cnx3) was able to rescue E. coli mutants that have been unable to grow on nitrogen medium under anaerobic conditions because of lacking nitrate reductase activity [PMID 7890743]. It has been found that Cnx2 has strong sequence similarity to the E. coli gene moaA that is known to be involved in the early steps of the molybdenum cofactor biosynthesis in this bacterium [PMID 8514782]. Cnx2 is expressed in all tissues, and especially strong in the roots of Arabidopsis. The N-terminal extension found in the enzyme supports a possible location of the enzyme in either chloroplasts or mitochondria. Cnx2, as its counterpart MOCS1A in humans, belongs to a superfamily of S-adenosylmethionine-dependent radical enzymes that catalyze the formation of protein and/or substrate radicals by reductive cleavage of SAM by a [4Fe-4S] cluster [PMID 15180982].
2. (8S)-3',8-cyclo-7,8-dihydroguanosine 5'-triphosphate => cyclic pyranopterin phosphate + pyrophosphate (EC 4.6.1.17; RXN-17809)
   enzyme: Cyclic pyranopterin monophosphate synthase, encoded by Cnx3 (AT1G01290); evidence: PMID 7890743, 8514782. Note: The cDNA encoding a protein involved in the early steps of molybdenum cofactor biosynthesis (Cnx3) has been isolated from Arabidopsis thaliana. The Cnx3, together with a second protein (Cnx2) was able to rescue E. coli mutants that have been unable to grow on nitrogen medium under anaerobic conditions because of lacking nitrate reductase activity [PMID 7890743]. It has been found that Cnx3 has strong sequence similarity to the E. coli gene moaC that is known to be involved in the early steps of the molybdenum cofactor biosynthesis in this bacterium [PMID 8514782]. Cnx3 is weakly expressed in all tissues, the strongest expression is observed in the roots of Arabidopsis. The N-terminal extension found in the enzyme supports a possible location of the enzyme in either chloroplasts or mitochondria.
3. L-cysteine + a [molybdopterin synthase sulfurtransferase]-L-cysteine => L-alanine + a [molybdopterin synthase sulfurtransferase]-S-sulfanyl-L-cysteine (EC 2.8.1.7; RXN-22698)
   no enzyme is linked to this step in the database
4. a small subunit of molybdopterin synthase + ATP + H+ => a carboxy-adenylated [small subunit of molybdopterin synthase] + pyrophosphate (EC 2.7.7.80; RXN-11361)
   enzyme: molybdopterin-synthase adenylyltransferase, encoded by AT5G45900, AT5G55130
5. a carboxy-adenylated [small subunit of molybdopterin synthase] + a [molybdopterin synthase sulfurtransferase]-S-sulfanyl-L-cysteine + a reduced electron acceptor => a thiocarboxylated [small subunit of molybdopterin synthase] + a [molybdopterin synthase sulfurtransferase]-L-cysteine + AMP + an oxidized electron acceptor + H+ (EC 2.8.1.11; RXN-12473)
   enzyme: molybdopterin synthase sulfurtransferase, encoded by AT5G45900, AT5G55130
   follows step 3
6. cyclic pyranopterin phosphate + 2 thiocarboxylated [small subunit of molybdopterin synthase] + H2O => molybdopterin + 2 small subunit of molybdopterin synthase + 3 H+ (EC 2.8.1.12; RXN-8342)
   enzyme: molybdopterin synthase, encoded by Cnx6 (AT2G43760.1). Note: The functional molybdopterin synthase (MTP synthase) is a heterotetramer that consists of 2 large subunits (Cnx6) and 2 small subunits (Cnx7) [PMID 9421926] [PMID 12147719]. The large subunit Cnx6 was identified based on sequence homology to its bacterial complement MoaE and the small subunit (Cnx7) using a yeast two-hybrid screen [PMID 11459846]. The structure and function of the enzyme including the mechanism of the catalyzed reaction has been investigated in detail in bacteria [PMID 11135669] [PMID 12571227] [PMID 12571226].
   follows step 2, 1

Genes (10): CNX3, CNX2, APG7, CNX5, AT2G43760, CNX7, B73, AT1G51310, CPNIFS, NFS1

Identifier: PWY-6823
Pathway class: Molybdenum Cofactor Biosynthesis
References: PMID 8514782, 16669776, 1587808, 11848842, 11459846

Summary:
Supporting evidence for this pathway in Arabidopsis thaliana col: This pathway is on the list of Common Viridiplantae Pathways (CVP) generated for the COMET project, which includes pathways that are thought to be present in all or most Viridiplantae species including algae. All UPP pathways are automatically imported into databases regardless of Pathologic predictions. Summary from MetaCyc: General Background The transition element molybdenum (Mo) has been long known as an essential micronutrient across the kingdoms of plants, animals, fungi and bacteria. However, molybdate itself is catalytically inactive and, with the exception of bacterial nitrogenase, needs to be activated through complexation by a special cofactor. There are several molybdenum cofactors, including molybdopterin (MPT), guanylyl molybdenum cofactor (MGD), cytidylyl molybdenum cofactor (dioxo), or others [PMID 1587808]. Though not as common, some bacterial and archaeal enzymes use tungsten cofactors. The molybdenum and tungsten cofactors share the same structure [PMID 11848842]. The chemical nature and biosynthesis of molybdenum/tungsten cofactors have been investigated in detail in bacteria [PMID 7836363, 8514783, 8514782, 1587808, 14761975] and plants [PMID 16669776, 16784786, 12147719, 16234918, 9421926]. All of the different cofactors are synthesized from molybdopterin (MPT). The variability of the molybdenum cofactors found in bacteria is achieved by the attachment of GMP, AMP, IMP, or CMP to the phosphate group of MPT, and by attachment of different ligands (different number of oxo and sulfo groups, or amino acids from the enzyme) to the metal. The MPT structure is conserved in all organisms and it has been demonstrated that its biosynthesis is preserved in bacteria and eukaryotes alike. It is produced from GTP via cyclic pyranopterin phosphate (precursor Z) in three steps catalyzed by EC 4.1.99.22, EC 4.6.1.17, and EC 2.8.1.12 [PMID 7890743, 23627491]. About This Pathway The small subunits of MPT synthases from different organisms (such as the bacterial MoaD protein) contain a double glycine motif at the C terminus. The free carboxylate group of the terminal glycine is activated by an accessory protein (MoeB in bacteria, HS04742 in humans and Cnx5 in plants) to a carboxy-adenylate form, which is then sulfurylated by the action of two sulfurtransferase, one of which is a rhodanese, resulting in a thiocarboxylate. Each small subunit in the complex donates the sulfur atom of the thiocarboxylate to cyclic pyranopterin phosphate, resulting in formation of molybdopterin [PMID 11459846]. The insertion of Mo or W into molybdopterin is described in molybdenum cofactor biosynthesis and bis(tungstenpterin) cofactor biosynthesis, respectively.
